MNXR171491: reaction in the MetaNetX namespace

Reaction: N(6),N(6)-dimethyl-L-lysyl(79)-[histone H3] (MNXM1091112) + S-adenosyl-L-methionine (MNXM1363767) = N(6),N(6),N(6)-trimethyl-L-lysyl(79)-[histone H3] (MNXM1091113) + S-adenosyl-L-homocysteine (MNXM1102167)
Not balanced or not checked.
Compounds:
- N(6),N(6)-dimethyl-L-lysyl(79)-[histone H3] (MNXM1091112; rheaG:15551)
- S-adenosyl-L-methionine (MNXM1363767; chebi:59789), C15H23N6O5S, charge 1, SMILES C[S+](CC[C@H]([NH3+])C(=O)[O-])C[C@H]1O[C@@H](N2C=NC3=C2N=CN=C3N)[C@H](O)[C@@H]1O
- N(6),N(6),N(6)-trimethyl-L-lysyl(79)-[histone H3] (MNXM1091113; rheaG:15552)
- S-adenosyl-L-homocysteine (MNXM1102167; chebi:57856), C14H20N6O5S, charge 0, SMILES NC1=NC=NC2=C1N=CN2[C@@H]1O[C@H](CSCC[C@H]([NH3+])C(=O)[O-])[C@@H](O)[C@H]1O

The same reaction in each source database:
- Rhea 60340: N(6),N(6)-dimethyl-L-lysyl(79)-[histone H3] + S-adenosyl-L-methionine = N(6),N(6),N(6)-trimethyl-L-lysyl(79)-[histone H3] + S-adenosyl-L-homocysteine + H(+)
